5''-phosphoribosylparomamine (cpd24215) in ModelSEED biochemistry

formula C17H35N3O14P, charge 1, mass 535.0; SMILES [NH3+][C@H]1[C@@H](O[C@H]2[C@H](O[C@@H]3O[C@H](COP(=O)([O-])[O-])[C@@H](O)[C@H]3O)[C@@H](O)[C@H]([NH3+])C[C@@H]2[NH3+])O[C@H](CO)[C@@H](O)[C@@H]1O; InChIKey IEKDKSCVBGZPST-VVPCINPTSA-O

MetaCyc CPD-14189

Formed in:
- H2O [inside] + ATP [inside] + 5''-phosphoribosylparomamine [inside] => ADP [inside] + Phosphate [inside] + H+ [inside] + 5''-phosphoribosylparomamine [outside] (rxn18817, EC 3.6.3.44)
- H+ + PRPP + Paromamine <=> PPi + 5''-phosphoribosylparomamine (rxn23466, EC 2.4.2.-)
Consumed in:
- H2O + 5''-phosphoribosylparomamine => Phosphate + Ribosylparomamine (rxn23467, EC 3.1.3.-)